Haecon_GEMv05: Transport reactions (part 11 of 17)
Organism: Haemonchus contortus
3575 reactions and 234 genes.

2250. Inosine Transport in via Proton Symport, Reversible (MAR11415)
   H+ [extracellular] + inosine [extracellular] <=> H+ [cytosol] + inosine [cytosol]
   Genes: V3C99_013328

2251. MAR06357
   inosine [extracellular] + 2 Na+ [extracellular] => inosine [cytosol] + 2 Na+ [cytosol]
   Genes: V3C99_013328
   Evidence: PMID 12856181

2252. Isopentenyl Diphosphate Transport, Endoplasmatic Reticulum (MAR01469), EC 5.3.3.2
   isopentenyl-pPP [endoplasmic reticulum] <=> isopentenyl-pPP [cytosol]
   Evidence: PMID 11111079

2253. MAR03948
   isopentenyl-pPP [cytosol] <=> isopentenyl-pPP [peroxisome]

2254. Lactose Transport from Golgi to Extracellular (Via Vesicle) (MAR01476), EC 1.14.13.9
   lactose [Golgi apparatus] => lactose [extracellular]

2255. Lysophosphatidylcholine Transport (MAR01499)
   2-lysolecithin pool [extracellular] <=> 2-lysolecithin pool [cytosol]
   Evidence: PMID 9430701

2256. Monoacylglycerol 2 Transport (MAR01514), EC 1.2.1.5
   1-acylglycerol-3P pool [extracellular] <=> 1-acylglycerol-3P pool [cytosol]
   Evidence: PMID 10344773

2257. Sodium Transport (Uniport) (MAR01527)
   Na+ [extracellular] <=> Na+ [cytosol]
   Genes: V3C99_001682 or V3C99_007763 or V3C99_009173 or V3C99_017154 or V3C99_017226
   Evidence: PMID 10893432, 11024018, 11034615, 12679487, 12748858, 1372904, 15546855, 2490366, 7537337, 7789985, 8063771, 8559252, 8806637, 9341168, 22573384, 26772908

2258. Transport of Ammonium ion via Proton Antiport (MAR01534), EC 2.7.4.6
   H+ [extracellular] + NH4+ [cytosol] <=> H+ [cytosol] + NH4+ [extracellular]
   Genes: V3C99_014399 or V3C99_016113
   Evidence: PMID 10444453, 11024028, 12920597, 1417776, 14966114, 15284342, 8595899

2259. Transport of Ammonium ion, Nuclear (MAR01537)
   NH4+ [cytosol] <=> NH4+ [nucleus]

2260. Transport of Ammonium ion, Peroxisomal (MAR01541), EC 2.7.4.6
   NH4+ [cytosol] <=> NH4+ [peroxisome]

2261. Fatty Acid Intracellular Transport (MAR01561)
   octanoyl-CoA [cytosol] <=> octanoyl-CoA [peroxisome]

2262. Fatty Acid Intracellular Transport (MAR01562)
   oleoyl-CoA [cytosol] <=> oleoyl-CoA [peroxisome]

2263. 4-Oxo-Retinoic Acid Transport, Nuclear (MAR01563)
   4-oxo-13-cis-retinoate [cytosol] <=> 4-oxo-13-cis-retinoate [nucleus]
   Evidence: PMID 1503811

2264. 13-Cis-4-Oxo-Retinoic Acid Transport, Nuclear (MAR01564)
   13-cis-oxo-retinoate [cytosol] <=> 13-cis-oxo-retinoate [nucleus]
   Evidence: PMID 1503811

2265. Oxalate Transport Out of Peroxisome (MAR01566), EC 4.1.1.23
   oxalate [peroxisome] => oxalate [cytosol]
   Evidence: PMID 15240345

2266. Phosphatidate Scramblase (MAR01579)
   phosphatidate-LD-TAG pool [cytosol] <=> phosphatidate-LD-TAG pool [endoplasmic reticulum]
   Evidence: PMID 10856717

2267. Phosphatidate Scramblase (MAR01580)
   phosphatidate-LD-TAG pool [cytosol] <=> phosphatidate-LD-TAG pool [Golgi apparatus]
   Evidence: PMID 10856717

2268. Phosphatidate Transport, Nuclear (MAR01582)
   phosphatidate-LD-TAG pool [cytosol] <=> phosphatidate-LD-TAG pool [nucleus]

2269. Phosphatidylcholine Flippase (MAR01583), EC 3.6.3.1
   ATP [cytosol] + H2O [cytosol] + PC-LD pool [mitochondria] => ADP [cytosol] + H+ [cytosol] + PC-LD pool [cytosol] + Pi [cytosol]
   Genes: V3C99_001060
   Evidence: PMID 10856717, 11353404

2270. MAR00476
   ATP [cytosol] + H2O [cytosol] + PC-LD pool [cytosol] => ADP [cytosol] + H+ [cytosol] + PC-LD pool [extracellular] + Pi [cytosol]
   Genes: V3C99_006669 or V3C99_010198
   Evidence: PMID 16858612

2271. MAR00734
   PC-LD pool [cytosol] <=> PC-LD pool [Golgi apparatus]

2272. Transport of Phosphatidylcholine (MAR07158)
   PC-LD pool [cytosol] => PC-LD pool [extracellular]
   Note: https://books.google.se/books/about/Advanced_Nutrition_and_Human_Metabolism.html?id=6CBrPX8oIX8C Sareen S. Gropper, jack L. Smith, James L. Groff (2009) Wadaworth cengage learning, Advanced nutrition and human metabolism, 5th edition, page 142-148.

2273. Phosphatidylcholine Scramblase (MAR12096)
   PC-LD pool [cytosol] <=> PC-LD pool [nucleus]

2274. Phosphate Transporter, Peroxisome (MAR01626), EC 2.4.1.198
   Pi [cytosol] <=> Pi [peroxisome]

2275. Transport of Pristanal, Peroxisomal (MAR01645)
   2(S)-pristanal [peroxisome] <=> 2(S)-pristanal [cytosol]

2276. Transport of Pristanic Acid, Peroxisomal (MAR01648), EC 1.13.11.27
   (2S)-pristanic acid [peroxisome] <=> (2S)-pristanic acid [cytosol]

2277. Transport (ATP-Dependent) into Extracellular Space (MAR11966)
   ATP [cytosol] + H2O [cytosol] + (2S)-pristanic acid [cytosol] => ADP [cytosol] + H+ [cytosol] + Pi [cytosol] + (2S)-pristanic acid [extracellular]
   Evidence: PMID 9831619, 5555776, 23104810

2278. Phosphatidylserine Flippase (MAR01661)
   ATP [cytosol] + H2O [cytosol] + PS-LD pool [extracellular] => ADP [cytosol] + H+ [cytosol] + Pi [cytosol] + PS-LD pool [cytosol]
   Genes: V3C99_001060 or V3C99_001680
   Evidence: PMID 10198212, 10856717, 11353404

2279. Phosphatidylserine Scramblase (MAR01657)
   PS-LD pool [cytosol] <=> PS-LD pool [Golgi apparatus]
   Evidence: PMID 10856717

2280. Phosphatidylserine Flippase (MAR01664)
   ATP [cytosol] + H2O [cytosol] + PS-LD pool [cytosol] => ADP [cytosol] + H+ [cytosol] + Pi [cytosol] + PS-LD pool [mitochondria]
   Genes: V3C99_001060 or V3C99_001680
   Evidence: PMID 10198212, 10856717, 11353404

2281. Transport of Phosphatidylserine (MAR01669), EC 2.7.8.8
   PS-LD pool [extracellular] <=> PS-LD pool [cytosol]

2282. Pyridoxamine 5'-Phosphate Transport via Diffusion, Mitochondrial (MAR01680)
   pyridoxamine-phosphate [cytosol] <=> pyridoxamine-phosphate [mitochondria]
   Evidence: PMID 6263901, 7174673

2283. Pyridoxal 5'-Phosphate Transport via Diffusion, Mitochondrial (MAR01683)
   pyridoxal-phosphate [cytosol] <=> pyridoxal-phosphate [mitochondria]
   Evidence: PMID 6263901, 7174673

2284. 13-Cis-Retinoic Acid Transport, Nuclear (MAR01688), EC 2.4.2.2
   13-cis-retinoate [cytosol] <=> 13-cis-retinoate [nucleus]
   Evidence: PMID 1503811

2285. Fatty Acid Retinol Efflux (MAR01698)
   retinyl-ester [cytosol] => retinyl-ester [extracellular]
   Evidence: PMID 1503811

2286. Fatty Acid Retinol Efflux (9-Cis) (MAR01705)
   Fatty Acid 9-Cis-Retinol [cytosol] => Fatty Acid 9-Cis-Retinol [extracellular]
   Evidence: PMID 1503811

2287. Ser/Thr Transport (from Golgi to Lysosome) (MAR01712)
   Protein-Linked Serine Or Threonine Residue (O-Glycosylation Site) [Golgi apparatus] <=> Protein-Linked Serine Or Threonine Residue (O-Glycosylation Site) [lysosome]
   Evidence: PMID 10811962, 11161786

2288. Fatty Acid Intracellular Transport (MAR01795)
   (5Z,8Z,11Z,14Z,17Z)-eicosapentaenoyl-CoA [cytosol] <=> (5Z,8Z,11Z,14Z,17Z)-eicosapentaenoyl-CoA [peroxisome]

2289. Vitamin D3 Transport from Mitochondria (MAR01822)
   vitamin D3 [mitochondria] <=> vitamin D3 [cytosol]

2290. MAR08015
   vitamin D3 [cytosol] => vitamin D3 [extracellular]

2291. 27 Hydroxy Cholesterol Transport (MAR01824)
   26-hydroxycholesterol [endoplasmic reticulum] <=> 26-hydroxycholesterol [mitochondria]

2292. Transport of 26-Hydroxycholesterol, Intracellular (MAR10455)
   26-hydroxycholesterol [mitochondria] <=> 26-hydroxycholesterol [cytosol]

2293. Transport of 26-Hydroxycholesterol, Extracellular Space, within Lipoproteins (MAR11880)
   26-hydroxycholesterol [cytosol] => 26-hydroxycholesterol [extracellular]
   Evidence: PMID 10998465

2294. Lipid, Flip-Flop Intracellular Transport (MAR01825)
   5beta-cholestane-3alpha,7alpha-diol [cytosol] <=> 5beta-cholestane-3alpha,7alpha-diol [endoplasmic reticulum]
   Evidence: PMID 12840657

2295. Lipid, Flip-Flop Intracellular Transport (MAR01826)
   7alpha,12alpha-dihydroxycholest-4-en-3-one [mitochondria] <=> 7alpha,12alpha-dihydroxycholest-4-en-3-one [endoplasmic reticulum]
   Evidence: PMID 12840657

2296. MAR01592
   7alpha,12alpha-dihydroxycholest-4-en-3-one [endoplasmic reticulum] + ATP [endoplasmic reticulum] + H2O [endoplasmic reticulum] => 7alpha,12alpha-dihydroxycholest-4-en-3-one [cytosol] + ADP [endoplasmic reticulum] + H+ [endoplasmic reticulum] + Pi [endoplasmic reticulum]
   Evidence: PMID 12543708

2297. MAR01593
   7alpha,12alpha-dihydroxycholest-4-en-3-one [cytosol] <=> 7alpha,12alpha-dihydroxycholest-4-en-3-one [endoplasmic reticulum]
   Evidence: PMID 12543708

2298. Transport of 7Alpha, 12Alpha-Dihydroxycholest-4-En-3-One, Active Transport (MAR11386)
   7alpha,12alpha-dihydroxycholest-4-en-3-one [cytosol] + ATP [cytosol] + H2O [cytosol] => ADP [cytosol] + H+ [cytosol] + Pi [cytosol] + 7alpha,12alpha-dihydroxycholest-4-en-3-one [extracellular]
   Genes: V3C99_006669 or V3C99_010198 or V3C99_017265
   Evidence: PMID 19498215

2299. Cholesterol Ester Transporter (MAR01827)
   cholesterol-ester pool [extracellular] <=> cholesterol-ester pool [cytosol]
   Evidence: PMID 12840657

2300. Cholesterol Ester Transporter (MAR01828)
   Cholesterol Ester [extracellular] <=> Cholesterol Ester [cytosol]
   Evidence: PMID 12840657

2301. 24 Trihydroxy Cholesterol Transport (MAR01829), EC 6.2.1.7
   cholest-5-ene-3beta,7alpha,24(S)-triol [endoplasmic reticulum] <=> cholest-5-ene-3beta,7alpha,24(S)-triol [cytosol]

2302. 24 Trihydroxy Cholesterol Transport (MAR01849), EC 6.2.1.7
   cholest-5-ene-3beta,7alpha,24(S)-triol [cytosol] <=> cholest-5-ene-3beta,7alpha,24(S)-triol [extracellular]

2303. 25 Trihydroxy Cholesterol Transport (MAR01851), EC 6.2.1.7
   cholest-5-ene-3beta,7alpha,25-triol [endoplasmic reticulum] <=> cholest-5-ene-3beta,7alpha,25-triol [cytosol]

2304. 25 Trihydroxy Cholesterol Transport (MAR01856), EC 6.2.1.7
   cholest-5-ene-3beta,7alpha,25-triol [cytosol] <=> cholest-5-ene-3beta,7alpha,25-triol [extracellular]

2305. 27 Trihydroxy Cholesterol Transport (MAR01858)
   cholest-5-ene-3beta,7alpha,27-triol [endoplasmic reticulum] <=> cholest-5-ene-3beta,7alpha,27-triol [cytosol]

2306. 27 Trihydroxy Cholesterol Transport (MAR01860)
   cholest-5-ene-3beta,7alpha,27-triol [cytosol] <=> cholest-5-ene-3beta,7alpha,27-triol [extracellular]

2307. Free Diffusion (MAR02222)
   acetone [mitochondria] => acetone [extracellular]
   Evidence: PMID 4358819

2308. MAR08364
   acetone [extracellular] + H+ [extracellular] => acetone [cytosol] + H+ [cytosol]
   Genes: V3C99_014960 or V3C99_014962

2309. Transport Reaction (MAR02223)
   arachidonate [lysosome] => arachidonate [endoplasmic reticulum]
   Evidence: PMID 11023036, 12739169, 12856180, 12883891, 1554704, 18021224, 4553030, 793184, 8725559, 8781017

2310. Transport Reaction (MAR02224)
   palmitate [lysosome] => palmitate [endoplasmic reticulum]
   Evidence: PMID 11023036, 12739169, 12856180, 12883891, 1554704, 18021224, 4553030, 793184, 8725559, 8781017

2311. Vesicular Transport (MAR02273)
   linoleate [lysosome] => linoleate [endoplasmic reticulum]
   Evidence: PMID 11023036, 12739169, 12856180, 12883891, 1554704, 18021224, 4553030, 793184, 8725559, 8781017

2312. Postulated Transport Reaction (MAR02274)
   lanosterol [endoplasmic reticulum] => lanosterol [peroxisome]
   Evidence: PMID 11023036, 12739169, 12856180, 12883891, 1554704, 18021224, 4553030, 793184, 8725559, 8781017

2313. Postulated Transport Reaction (MAR02275)
   choloyl-CoA [endoplasmic reticulum] <=> choloyl-CoA [cytosol]
   Evidence: PMID 10884298, 6469982

2314. Postulated Transport Reaction (MAR02283)
   25(R)DHCA-CoA [endoplasmic reticulum] + ATP [endoplasmic reticulum] + H2O [endoplasmic reticulum] => 25(R)DHCA-CoA [peroxisome] + ADP [endoplasmic reticulum] + H+ [endoplasmic reticulum] + Pi [endoplasmic reticulum]
   Evidence: PMID 12543708, 17034878

2315. Postulated Transport Reaction (MAR02285)
   25(R)THCA-CoA [endoplasmic reticulum] + ATP [endoplasmic reticulum] + H2O [endoplasmic reticulum] => 25(R)THCA-CoA [peroxisome] + ADP [endoplasmic reticulum] + H+ [endoplasmic reticulum] + Pi [endoplasmic reticulum]
   Evidence: PMID 12543708, 17034878

2316. Vesicular Transport (MAR02290)
   ATP [peroxisome] + H2O [peroxisome] + taurocholate [peroxisome] => ADP [peroxisome] + H+ [peroxisome] + Pi [peroxisome] + taurocholate [extracellular]
   Evidence: PMID 12663868, 14716480, 15209530, 15297262, 1599411, 17416343, 9068608

2317. Postulated Transport Reaction (MAR02291)
   3alpha,7alpha-dihydroxy-5beta-cholest-24-enoyl-CoA [mitochondria] <=> 3alpha,7alpha-dihydroxy-5beta-cholest-24-enoyl-CoA [cytosol]
   Evidence: PMID 10884298, 6469982

2318. Vesicular Transport (MAR02298)
   ATP [peroxisome] + H2O [peroxisome] + taurochenodeoxycholate [peroxisome] => ADP [peroxisome] + H+ [peroxisome] + Pi [peroxisome] + taurochenodeoxycholate [extracellular]
   Evidence: PMID 15297262, 17416343

2319. Vesicular Transport (MAR02316), EC 3.1.1.13
   gamma-linolenate [lysosome] => gamma-linolenate [endoplasmic reticulum]
   Evidence: PMID 11023036, 12739169, 12856180, 12883891, 1554704, 18021224, 4553030, 793184, 8725559, 8781017

2320. Vesicular Transport (MAR02318), EC 3.1.1.13
   oleate [lysosome] => oleate [endoplasmic reticulum]
   Evidence: PMID 11023036, 12739169, 12856180, 12883891, 1554704, 18021224, 4553030, 793184, 8725559, 8781017

2321. Vesicular Transport (MAR02320), EC 3.1.1.13
   palmitolate [lysosome] => palmitolate [endoplasmic reticulum]
   Evidence: PMID 11023036, 12739169, 12856180, 12883891, 1554704, 18021224, 4553030, 793184, 8725559, 8781017

2322. Transport Reaction (MAR02331), EC 2.3.1.15
   linoleoyl-CoA [cytosol] <=> linoleoyl-CoA [endoplasmic reticulum]
   Evidence: PMID 17466261

2323. Vesicular Transport (MAR02333)
   linolenate [lysosome] => linolenate [endoplasmic reticulum]
   Evidence: PMID 11023036, 12739169, 12856180, 12883891, 1554704, 18021224, 4553030, 793184, 8725559, 8781017

2324. Vesicular Transport (MAR02335)
   dihomo-gamma-linolenate [lysosome] => dihomo-gamma-linolenate [endoplasmic reticulum]
   Evidence: PMID 11023036, 12739169, 12856180, 12883891, 1554704, 18021224, 4553030, 793184, 8725559, 8781017

2325. Free Diffusion (MAR02346), EC 4.2.1.1
   formaldehyde [extracellular] <=> formaldehyde [cytosol]
   Evidence: PMID 10938543, 11493685, 12713833, 12747791, 14640555, 17259996, 17504134, 17826101, 7011879, 7672338

2326. MAR08532
   formaldehyde [cytosol] <=> formaldehyde [mitochondria]

2327. MAR03867
   formaldehyde [cytosol] <=> formaldehyde [peroxisome]

2328. MAR08531
   formaldehyde [cytosol] <=> formaldehyde [lysosome]

2329. Facilitated Diffusion (MAR02351), EC 4.2.1.1
   Pi [cytosol] => Pi [extracellular]
   Genes: V3C99_001264 or V3C99_001270
   Evidence: PMID 10938543, 11493685, 12713833, 12747791, 14640555, 17259996, 17504134, 17826101, 7011879, 7672338

2330. Active Transport (MAR02360), EC 3.4.19.9
   thioredoxin [cytosol] => thioredoxin [mitochondria]
   Evidence: PMID 12930836, 16288981, 911815

2331. Postulated Transport Reaction (MAR02377), EC 2.3.1.86
   oleoyl-CoA [cytosol] <=> oleoyl-CoA [mitochondria]

2332. Postulated Transport Reaction (MAR02379), EC 2.3.1.86
   palmitoleoyl-CoA [cytosol] <=> palmitoleoyl-CoA [mitochondria]

2333. Utilized Transport (MAR02382), EC 1.8.1.9
   GSH [cytosol] => GSH [extracellular]
   Evidence: PMID 15845416

2334. Utilized Transport (MAR02479)
   gamma-linolenoyl-CoA [cytosol] <=> gamma-linolenoyl-CoA [endoplasmic reticulum]
   Evidence: PMID 10049700, 10574970, 11389679, 11557028, 11564694, 12824232, 12930836, 14574404, 16288981, 911815

2335. Utilized Transport (MAR02481)
   dihomo-gamma-linolenoyl-CoA [cytosol] <=> dihomo-gamma-linolenoyl-CoA [endoplasmic reticulum]
   Evidence: PMID 10049700, 10574970, 11389679, 11557028, 11564694, 12824232, 12930836, 14574404, 16288981, 911815

2336. Transport of Acetylcarnitine from Peroxisomes to Cytosol (MAR04645)
   O-acetylcarnitine [peroxisome] <=> O-acetylcarnitine [cytosol]
   Genes: V3C99_009636
   Evidence: PMID 10486279, 11257506

2337. O-Acetylcarnintine Transport into Mitochondria via Diffusion (MAR00060), EC 3.1.3.2
   O-acetylcarnitine [cytosol] <=> O-acetylcarnitine [mitochondria]
   Genes: V3C99_009636
   Evidence: PMID 14598172, 977593

2338. Transport of Acetyl Carnitine (MAR11250)
   O-acetylcarnitine [extracellular] <=> O-acetylcarnitine [cytosol]

2339. Transport of Dimethylnonanoylcarnitine from Peroxisomes to Cytosol (MAR04782)
   4,8-dimethylnonanoylcarnitine [peroxisome] <=> 4,8-dimethylnonanoylcarnitine [cytosol]
   Genes: V3C99_009636
   Evidence: PMID 11001805, 10486279, 11257506

2340. Transport of Docosapentenoylcoa into Peroxisomes. (MAR04793)
   (4Z,7Z,10Z,13Z,16Z)-docosapentaenoyl-CoA [cytosol] + ATP [cytosol] + H2O [cytosol] => (4Z,7Z,10Z,13Z,16Z)-docosapentaenoyl-CoA [peroxisome] + ADP [cytosol] + H+ [cytosol] + Pi [cytosol]
   Genes: V3C99_010006
   Evidence: PMID 18854420

2341. Transport of 13-Docosenoylcoa into Peroxisomes (MAR04803)
   ATP [cytosol] + H2O [cytosol] + 13-Docosenoyl Coenzyme A [cytosol] => ADP [cytosol] + H+ [cytosol] + Pi [cytosol] + 13-Docosenoyl Coenzyme A [peroxisome]
   Genes: V3C99_010006
   Evidence: PMID 18854420

2342. Transport of Behenoylcoa into Peroxisomes (MAR04811)
   ATP [cytosol] + docosanoyl-CoA [cytosol] + H2O [cytosol] => ADP [cytosol] + docosanoyl-CoA [peroxisome] + H+ [cytosol] + Pi [cytosol]
   Genes: V3C99_010006
   Evidence: PMID 18854420

2343. Transport of Nervonylcoa into Peroxisomes (MAR06597)
   (15Z)-tetracosenoyl-CoA [cytosol] + ATP [cytosol] + H2O [cytosol] => (15Z)-tetracosenoyl-CoA [peroxisome] + ADP [cytosol] + H+ [cytosol] + Pi [cytosol]
   Genes: V3C99_010006
   Evidence: PMID 18854420

2344. Transport of Phytanoylcoa from Cytosol to Peroxisomes. (MAR06779)
   ATP [cytosol] + 2 H2O [cytosol] + 3(S)-Phytanoyl Coenzyme A [cytosol] => ADP [cytosol] + CoA [cytosol] + H+ [cytosol] + Pi [cytosol] + Dibenzo[A,L]Pyrene-11,12-Diol [peroxisome]
   Genes: V3C99_011624
   Evidence: PMID 24333844, 33500543

2345. Transport of Stearidonylcoa into Peroxisomes. (MAR06816)
   (6Z,9Z,12Z,15Z)-octadecatetraenoyl-CoA [cytosol] + ATP [cytosol] + H2O [cytosol] => ADP [cytosol] + H+ [cytosol] + Pi [cytosol] + (6Z,9Z,12Z,15Z)-octadecatetraenoyl-CoA [peroxisome]
   Genes: V3C99_010006
   Evidence: PMID 17039367

2346. Transport of Alanylalanine by the Apical Pept1 Amino Acid Transporters (MAR06862)
   H+ [extracellular] + D-alanyl-D-alanine [extracellular] => H+ [cytosol] + D-alanyl-D-alanine [cytosol]
   Genes: V3C99_005060
   Evidence: PMID 7858848, 14965252, 14977407, 10330047

2347. Transport of L-Carnosine by the Apical Pept1 Amino Acid Transporters (MAR06871)
   H+ [extracellular] + carnosine [extracellular] => carnosine [cytosol] + H+ [cytosol]
   Genes: V3C99_005060
   Evidence: PMID 7858848, 14965252, 14977407, 10330047

2348. Transport of Carnosine (MAR09821)
   carnosine [extracellular] <=> carnosine [cytosol]

2349. Release of B12 by SIMPle Diffusion (MAR06873)
   cobamide-coenzyme [cytosol] => cobamide-coenzyme [extracellular]
   Note: https://books.google.se/books/about/Advanced_Nutrition_and_Human_Metabolism.html?id=6CBrPX8oIX8C Sareen S. Gropper, Jack L. Smith, James L. Groff (2009) Advanced nutrition and human metabolism, Wadsworth cengage learning, 5th edition, page 359-360.

2350. Transport of Glycyl-Glycine by the Apical Pept1 Amino Acid Transporters (MAR06899)
   Glycyl-Glycine [extracellular] => Glycyl-Glycine [cytosol]
   Genes: V3C99_005060
   Evidence: PMID 7858848, 14965252, 14977407, 10330047

2351. Transport of Glycylphenylalanine by the Apical Pept1 Amino Acid Transporters (MAR06900)
   H+ [extracellular] + Glycyl-Phenylalanine [extracellular] => H+ [cytosol] + Glycyl-Phenylalanine [cytosol]
   Genes: V3C99_005060
   Evidence: PMID 7858848, 14965252, 14977407, 10330047

2352. Transport of Glycylsarcosine by the Apical Pept1 Amino Acid Transporters (MAR06917)
   H+ [extracellular] + Glycylsarcosine [extracellular] => H+ [cytosol] + Glycylsarcosine [cytosol]
   Genes: V3C99_005060
   Evidence: PMID 7858848, 14965252, 14977407, 10330047

2353. Transport of Leucylglycine by the Apical Pept1 Amino Acid Transporters (MAR07148)
   H+ [extracellular] + Leucyl-Glycine [extracellular] => H+ [cytosol] + Leucyl-Glycine [cytosol]
   Genes: V3C99_005060
   Evidence: PMID 7858848, 14965252, 14977407, 10330047

2354. Tanslocation of 1-Alpha, 25-Dihydroxyvitamin D3 to Nucleus (MAR07750)
   calcitriol [cytosol] => calcitriol [nucleus]
   Evidence: PMID 16374421

2355. Transport of 3Aib_D into Mitochondria (MAR07751)
   D-3-amino-isobutanoate [cytosol] <=> D-3-amino-isobutanoate [mitochondria]
   Note: no transporter could be identified, so diffusion is assumed.

2356. Diffusion of S-Adenosyl-L-Homocysteine (MAR07805)
   SAH [mitochondria] <=> SAH [cytosol]
   Evidence: PMID 8283303

2357. Transport of Q10 (MAR07819)
   ubiquinone [extracellular] <=> ubiquinone [cytosol]

2358. Transport of dATP into Mitochondria (MAR07821)
   dATP [cytosol] => dATP [mitochondria]
   Evidence: PMID 16816105, 17403938

2359. Transport of Dihydroxyacetone Phosphate into Cytosol (MAR08111)
   DHAP [mitochondria] => DHAP [cytosol]

2360. MAR04393
   DHAP [cytosol] <=> DHAP [peroxisome]
   Evidence: PMID 17045662

2361. Transport of Dihydroxyacetone Phosphate (MAR09825)
   DHAP [extracellular] <=> DHAP [cytosol]

2362. Acid Phosphatase (FMN), Extracellular (MAR08969)
   H2O + FMN => Pi + riboflavin  (extracellular)
   Genes: V3C99_008215

2363. MAR06505
   riboflavin [cytosol] <=> riboflavin [extracellular]

2364. MAR08730
   ATP [cytosol] + H2O [cytosol] + riboflavin [extracellular] => ADP [cytosol] + H+ [cytosol] + Pi [cytosol] + riboflavin [cytosol]
   Genes: V3C99_015768 or V3C99_015776

2365. Secretion of Riboflavin (MAR09910)
   ATP [cytosol] + H2O [cytosol] + riboflavin [cytosol] => ADP [cytosol] + H+ [cytosol] + Pi [cytosol] + riboflavin [extracellular]
   Genes: V3C99_015768 or V3C99_015776
   Evidence: PMID 21854757, 20463145, 8504119
   Note: https://doi.org/10.1258/000456306775141713 chapter 12, page 291-292

2366. K Transport (MAR08976)
   H+ [cytosol] + K+ [extracellular] <=> H+ [extracellular] + K+ [cytosol]

2367. Lactate Transport (MAR08977)
   L-lactate [peroxisome] => L-lactate [cytosol]
   Evidence: PMID 17173541

2368. Transport of NAD into Mitochondria (MAR08982)
   NAD+ [cytosol] <=> NAD+ [mitochondria]

2369. (R)-Pantetheine Amidohydrolase (MAR08986)
   H2O + pantetheine => pantothenate + cysteamine  (extracellular)

2370. Cysteamine:Oxygen Oxidoreductase, Extracellular (MAR07817)
   O2 + cysteamine => H+ + hypotaurine  (extracellular)

2371. Transport of (R)-Pantothenate (MAR09057)
   pantothenate [extracellular] <=> pantothenate [cytosol]
   Evidence: PMID 21749321

2372. Diphopshate Transporter, Mitochondrial (MAR08987)
   PPi [cytosol] <=> PPi [mitochondria]
   Note: added during gap-filling.

2373. Transport of Ubiquinol into Lymph (MAR08991)
   ubiquinol [cytosol] <=> ubiquinol [extracellular]
   Evidence: PMID 17482886

2374. Secretion of Sulfocysteine into Extracellular Space (MAR08994)
   S-Sulfo-L-Cysteine [cytosol] <=> S-Sulfo-L-Cysteine [extracellular]
   Evidence: PMID 2621485

2375. Transport of Ubiquinol into Cytosol (MAR08997)
   ubiquinol [mitochondria] <=> ubiquinol [cytosol]

2376. Transport of Ubiquinone into Mitochondria (MAR08998)
   ubiquinone [cytosol] <=> ubiquinone [mitochondria]

2377. Transport of 3- (4-Hydroxyphenyl)Pyruvate (MAR08999)
   4-hydroxyphenylpyruvate [extracellular] <=> 4-hydroxyphenylpyruvate [cytosol]

2378. MAR06781
   4-hydroxyphenylpyruvate [cytosol] + H+ [cytosol] <=> 4-hydroxyphenylpyruvate [mitochondria] + H+ [mitochondria]

2379. Transport of 3-Methyl-2-Oxobutanoate (MAR09000)
   3-methyl-2-oxobutyrate [extracellular] <=> 3-methyl-2-oxobutyrate [cytosol]

2380. MAR03746
   3-methyl-2-oxobutyrate [cytosol] <=> 3-methyl-2-oxobutyrate [mitochondria]

2381. 3-Methyl-2-Oxobutanoate Mitochondrial Transport via Proton Symport (MAR00045)
   3-methyl-2-oxobutyrate [cytosol] + H+ [cytosol] => 3-methyl-2-oxobutyrate [mitochondria] + H+ [mitochondria]
   Evidence: PMID 8428987

2382. Transport of 3-Methyl-2-Oxopentanoate (MAR09001)
   2-oxo-3-methylvalerate [extracellular] <=> 2-oxo-3-methylvalerate [cytosol]

2383. MAR08093
   2-oxo-3-methylvalerate [cytosol] + H+ [cytosol] => 2-oxo-3-methylvalerate [mitochondria] + H+ [mitochondria]

2384. Transport of Trans-4-Hydroxy-L-Proline (MAR09002)
   trans-4-hydroxy-L-proline [extracellular] <=> trans-4-hydroxy-L-proline [mitochondria]

2385. Transport of 4-Methyl-2-Oxopentanoate (MAR09003)
   4-methyl-2-oxopentanoate [extracellular] <=> 4-methyl-2-oxopentanoate [cytosol]

2386. MAR08099
   4-methyl-2-oxopentanoate [cytosol] + H+ [cytosol] => 4-methyl-2-oxopentanoate [mitochondria] + H+ [mitochondria]

2387. Transport of 5-S-Methyl-5-Thioadenosine (MAR09004)
   5-methylthioadenosine [extracellular] <=> 5-methylthioadenosine [cytosol]

2388. Transport of 5-Oxoprolinate (MAR09005)
   2 Na+ [extracellular] + 5-oxoproline [extracellular] <=> 5-oxoproline [cytosol] + 2 Na+ [cytosol]

2389. Transport of S-Adenosyl-L-Homocysteine (MAR09006)
   SAH [extracellular] <=> SAH [cytosol]

2390. Transport of 5-Amino-1- (5-Phospho-D-Ribosyl)Imidazole-4-Carboxamide (MAR09007), EC 1.1.1.44
   AICAR [extracellular] <=> AICAR [cytosol]

2391. Transport of Anthranilate (MAR09008)
   anthranilate [extracellular] <=> anthranilate [cytosol]

2392. Transport of N-Carbamoyl-L-Aspartate (MAR09009)
   N-carbamoyl-L-aspartate [extracellular] <=> N-carbamoyl-L-aspartate [cytosol]

2393. Transport of Glyceraldehyde (MAR09060)
   Na+ [extracellular] + glyceraldehyde [extracellular] <=> glyceraldehyde [cytosol] + Na+ [cytosol]

2394. Transport of Kynurenic Acid (MAR09589)
   4-hydroxy-2-quinolinecarboxylic acid [extracellular] <=> 4-hydroxy-2-quinolinecarboxylic acid [cytosol]

2395. Transport of 3-Hydroxyanthranilate (MAR09723)
   3-hydroxyanthranilate [extracellular] <=> 3-hydroxyanthranilate [cytosol]

2396. Transport of 2-Phospho-D-Glycerate (MAR09820)
   2-phospho-D-glycerate [extracellular] <=> 2-phospho-D-glycerate [cytosol]

2397. Transport of Choline Phosphate (MAR09822)
   phosphocholine [extracellular] <=> phosphocholine [cytosol]

2398. MAR08244
   phosphocholine [cytosol] <=> phosphocholine [lysosome]

2399. MAR08243
   phosphocholine [cytosol] <=> phosphocholine [Golgi apparatus]

2400. Choline Phosphate Intracellular Transport (MAR12097)
   phosphocholine [cytosol] <=> phosphocholine [nucleus]

2401. Transport of Cystine (MAR09823)
   L-cystathionine [extracellular] <=> L-cystathionine [cytosol]

2402. MAR03921
   L-cystathionine [cytosol] <=> L-cystathionine [mitochondria]

2403. Transport of dCMP (MAR09824)
   dCMP [extracellular] <=> dCMP [cytosol]

2404. MAR08490
   dCMP [cytosol] <=> dCMP [lysosome]

2405. DCMPtm (MAR13075)
   dCMP [mitochondria] <=> dCMP [cytosol]

2406. Transport of Dimethylglycine (MAR09826)
   dimethylglycine [extracellular] <=> dimethylglycine [cytosol]

2407. MAR08438
   dimethylglycine [cytosol] <=> dimethylglycine [mitochondria]

2408. Transport of Fumarate (MAR09828)
   fumarate [extracellular] <=> fumarate [cytosol]

2409. Transport of Glycerophosphocholine (MAR09829)
   sn-glycerol-3-PC [extracellular] <=> sn-glycerol-3-PC [cytosol]

2410. Transport of D-Glucuronate (MAR09830)
   glucuronate [extracellular] <=> glucuronate [cytosol]

2411. MAR08887
   glucuronate [cytosol] + H+ [cytosol] <=> glucuronate [lysosome] + H+ [lysosome]
   Genes: V3C99_017521

2412. MAR08886
   glucuronate [cytosol] => glucuronate [endoplasmic reticulum]

2413. Transport of Xanthine (MAR09833)
   xanthine [extracellular] <=> xanthine [cytosol]

2414. MAR04647
   xanthine [cytosol] <=> xanthine [peroxisome]

2415. Transport of XMP (MAR09834)
   xanthosine-5-phosphate [extracellular] <=> xanthosine-5-phosphate [cytosol]

2416. Transport of Xanthosine (MAR09835)
   xanthosine [extracellular] <=> xanthosine [cytosol]

2417. Transport of 3-Phospho-D-Glycerate (MAR09836)
   3-phospho-D-glycerate [extracellular] <=> 3-phospho-D-glycerate [cytosol]

2418. MAR04367
   3-phospho-D-glycerate [cytosol] <=> 3-phospho-D-glycerate [mitochondria]
   Evidence: PMID 4358819

2419. Transport of UDP-Glucuronate (MAR09837)
   UDP-glucuronate [extracellular] <=> UDP-glucuronate [cytosol]

2420. Transport of IMP (MAR09838)
   IMP [extracellular] <=> IMP [cytosol]

2421. Transport of Glycerophosphoric Acid (MAR09839)
   sn-glycerol-3-phosphate [extracellular] <=> sn-glycerol-3-phosphate [cytosol]

2422. MAR06389
   Pi [mitochondria] + sn-glycerol-3-phosphate [cytosol] => Pi [cytosol] + sn-glycerol-3-phosphate [mitochondria]
   Genes: V3C99_009799
   Evidence: PMID 12811562

2423. MAR08891
   sn-glycerol-3-phosphate [cytosol] => sn-glycerol-3-phosphate [mitochondria]

2424. MAR05414
   sn-glycerol-3-phosphate [cytosol] <=> sn-glycerol-3-phosphate [peroxisome]
   Evidence: PMID 17045662

2425. Formation of Glycerol-3-Phosphate (MAR09958), EC 3.1.1.4
   Glycerol 2-Phosphate <=> sn-glycerol-3-phosphate  (cytosol)
   Evidence: PMID 182119, 3829393

2426. Transport of Nicotinate D-Ribonucleotide (MAR09840)
   nicotinate ribonucleotide [extracellular] <=> nicotinate ribonucleotide [cytosol]

2427. MAR04275
   nicotinate ribonucleotide [cytosol] <=> nicotinate ribonucleotide [nucleus]

2428. Transport of Orotidylic Acid (MAR09841)
   orotidine-5-phosphate [extracellular] <=> orotidine-5-phosphate [cytosol]

2429. Transport of L-Arginosuccinic Acid (MAR09911)
   argininosuccinate [cytosol] => argininosuccinate [extracellular]

2430. Transport of Azelaic Acid (C08261, Azelate), Extracellular (MAR09929)
   azelaic acid [cytosol] <=> azelaic acid [extracellular]

2431. Secretion of 3-Methyl-Thio-Propionate (MAR09955), EC 3.1.1.3
   3-Methyl-Thio-Propionate [cytosol] => 3-Methyl-Thio-Propionate [extracellular]
   Evidence: PMID 3899101, 3085650, 1770796, 3689352

2432. Transport of Elaidic Carnitine, Sodium Symport (MAR09957), EC 3.1.1.4
   (9E)-octadecenoylcarnitine [cytosol] + Na+ [cytosol] <=> Na+ [extracellular] + (9E)-octadecenoylcarnitine [extracellular]

2433. Transport of Elaidic Carnitine by Diffusion (MAR10178)
   (9E)-octadecenoylcarnitine [cytosol] <=> (9E)-octadecenoylcarnitine [extracellular]

2434. Transport of Phenyl Lactate (MAR09960), EC 3.1.1.4
   H+ [cytosol] + Phenyllactate [cytosol] <=> H+ [extracellular] + Phenyllactate [extracellular]

2435. Transport of 21-Hydroxypregnenolone, Active Transport (MAR09965), EC 3.1.1.4
   21-hydroxypregnenolone [cytosol] + ATP [cytosol] + H2O [cytosol] => ADP [cytosol] + H+ [cytosol] + Pi [cytosol] + 21-hydroxypregnenolone [extracellular]

2436. Transport of 21-Hydroxypregnenolone, Diffusion (MAR09966), EC 3.1.1.4
   21-hydroxypregnenolone [cytosol] <=> 21-hydroxypregnenolone [extracellular]

2437. Transport of 3- (4-Hydroxyphenyl)Lactate (MAR09968), EC 3.1.1.4
   4-hydroxyphenyllactate [cytosol] + H+ [cytosol] <=> H+ [extracellular] + 4-hydroxyphenyllactate [extracellular]

2438. Transport of 3- (3-Hydroxy-Phenyl)Propionate Hydroxy Derivative Glucuronide into Urine (MAR09970), EC 3.1.1.4
   3-(3-Hydroxy-Phenyl)Propionate Hydroxy Derivative Glucuronide [cytosol] <=> 3-(3-Hydroxy-Phenyl)Propionate Hydroxy Derivative Glucuronide [extracellular]
   Evidence: PMID 11375750

2439. Transpot of 3-Hydroxypropionate (MAR09972), EC 3.1.1.4
   hydracrylate [cytosol] <=> hydracrylate [extracellular]

2440. Transport of 3-Methoxytyramine, Diffusion (MAR09976), EC 3.1.1.4
   3-methoxytyramine [cytosol] <=> 3-methoxytyramine [extracellular]

2441. Transport of 3-Ureidoisobutyrate, Diffusion (MAR09977), EC 3.1.1.4
   3-ureidoisobutyrate [cytosol] <=> 3-ureidoisobutyrate [extracellular]

2442. Diffusion of 4-Acetamidobutanoate (MAR09978), EC 3.1.1.4
   4-acetamidobutanoate [extracellular] <=> 4-acetamidobutanoate [cytosol]

2443. Transport of 4- (Trimethylammonio)Butanoate, Sodium Symport (MAR09979), EC 3.1.1.4
   gamma-butyrobetaine [cytosol] + Na+ [cytosol] <=> Na+ [extracellular] + gamma-butyrobetaine [extracellular]

2444. Transport of 4- (Trimethylammonio)Butanoate, Proton Symport (MAR09980), EC 3.1.1.4
   gamma-butyrobetaine [cytosol] + H+ [cytosol] <=> H+ [extracellular] + gamma-butyrobetaine [extracellular]

2445. Transport of 5, 6-Dihydrouracil, Sodium Symport (MAR09983), EC 3.1.1.4
   5,6-Dihydrouracil [cytosol] + Na+ [cytosol] <=> Na+ [extracellular] + 5,6-Dihydrouracil [extracellular]

2446. Transport of 5, 6-Dihydrouracil, Diffusion (MAR09984), EC 3.1.1.4
   5,6-Dihydrouracil [cytosol] <=> 5,6-Dihydrouracil [extracellular]

2447. Transport of 5(S)-HPETE, Active Transport (MAR09986), EC 3.1.1.4
   5(S)-HPETE [cytosol] + ATP [cytosol] + H2O [cytosol] => ADP [cytosol] + H+ [cytosol] + Pi [cytosol] + 5(S)-HPETE [extracellular]
   Evidence: PMID 9831619, 5555776, 23104810

2448. Transport of 5(S)-HPETE, Diffusion (MAR09987), EC 3.1.1.4
   5(S)-HPETE [cytosol] <=> 5(S)-HPETE [extracellular]

2449. D-Arabitol Transport via Diffusion (MAR09990), EC 3.1.1.4
   D-Arabitol [extracellular] <=> D-Arabitol [cytosol]

2450. D-Arabitol Transport in via Proton Symporter (MAR09991), EC 3.1.1.4
   H+ [extracellular] + D-Arabitol [extracellular] <=> H+ [cytosol] + D-Arabitol [cytosol]

2451. Transport of N-Acetyl-L-Glutamate, Diffusion (MAR09993), EC 3.1.1.4
   N-acetyl-L-glutamate [cytosol] <=> N-acetyl-L-glutamate [extracellular]

2452. Intra-Cellular Transport of Acetyl-Glycine (MAR09994), EC 3.1.1.4
   Acetyl-Glycine [mitochondria] <=> Acetyl-Glycine [cytosol]
   Evidence: PMID 24816252

2453. Extracellular Transport of Acetyl-Glycine (MAR09995), EC 3.1.1.4
   Acetyl-Glycine [cytosol] <=> Acetyl-Glycine [extracellular]
   Evidence: PMID 24816252

2454. Intracellular Transport of Acetyl-Lysine (MAR09997), EC 3.1.1.4
   Acetyl-L-Lysine [mitochondria] <=> Acetyl-L-Lysine [cytosol]

2455. Transport of Acetyl-Lysine, Extracellular (MAR09996), EC 3.1.1.4
   Acetyl-L-Lysine [cytosol] <=> Acetyl-L-Lysine [extracellular]

2456. Diffusion of N(2)-Acetyl-L-Ornithine (MAR09998), EC 3.1.1.4
   N-acetylornithine [cytosol] <=> N-acetylornithine [extracellular]

2457. Intra-Cellular Transport of Acetyl-Threonine (MAR09999), EC 3.1.1.4
   Acetyl-Threonine [mitochondria] <=> Acetyl-Threonine [cytosol]
   Evidence: PMID 24816252

2458. Extracellular Transport of Acetyl-Threonine (MAR10000), EC 3.1.1.4
   Acetyl-Threonine [cytosol] <=> Acetyl-Threonine [extracellular]
   Evidence: PMID 24816252

2459. Transport of Adipic Acid, Diffusion (MAR10001), EC 3.1.1.4
   Adipic Acid [cytosol] <=> Adipic Acid [extracellular]
   Evidence: PMID 20086080, 16829065, 19801636, 10446294

2460. Secretion of 2-Hydroxyadipic Acid (MAR10002), EC 3.1.1.4
   2-Hydroxyadipic Acid [cytosol] <=> 2-Hydroxyadipic Acid [extracellular]

2461. Transport of Allantoin (MAR10003), EC 3.1.1.4
   allantoin [cytosol] <=> allantoin [extracellular]

2462. Transport of S-Adenosyl-L-Methionine, Paracellular Transport (MAR10004), EC 3.1.1.4
   SAM [cytosol] <=> SAM [extracellular]
   Evidence: PMID 15901349

2463. Secretion of 19-Hydroxyandrost-4-Ene-3, 17-Dione (MAR10005), EC 3.1.2.2
   19-Hydroxyandrost-4-Ene-3,17-Dione [cytosol] <=> 19-Hydroxyandrost-4-Ene-3,17-Dione [extracellular]

2464. Transport of Biliverdin (MAR10006), EC 3.1.2.2
   biliverdin [cytosol] + Na+ [cytosol] <=> Na+ [extracellular] + biliverdin [extracellular]

2465. (S)-2-Aminobutanoate (MAR10007), EC 3.1.2.2
   (S)-2-aminobutanoate [cytosol] <=> (S)-2-aminobutanoate [extracellular]

2466. Transport of N-Acetylmethionine, Extracellular (MAR10008), EC 3.1.4.2
   Na+ [cytosol] + N-acetylmethionine [cytosol] <=> Na+ [extracellular] + N-acetylmethionine [extracellular]
   Genes: V3C99_002346 or V3C99_002695 or V3C99_010057
   Evidence: PMID 15337171, 21554324

2467. Transport of N-Acetylmethionine, Intracellular (MAR10009), EC 3.5.1.17
   N-acetylmethionine [cytosol] <=> N-acetylmethionine [mitochondria]
   Evidence: PMID 15337171, 21554324

2468. Transport of Lithocholate, Intracellular (MAR10012)
   lithocholate [endoplasmic reticulum] <=> lithocholate [cytosol]

2469. Transport of Lithocholate, Active Transport (MAR10010), EC 6.3.2.11
   ATP [cytosol] + H2O [cytosol] + lithocholate [cytosol] => ADP [cytosol] + H+ [cytosol] + lithocholate [extracellular] + Pi [cytosol]
   Genes: V3C99_006669 or V3C99_010198 or V3C99_017265
   Evidence: PMID 19498215

2470. Transport of Lithocholate, Sodium Symport (MAR10011)
   lithocholate [cytosol] + Na+ [cytosol] <=> lithocholate [extracellular] + Na+ [extracellular]
   Genes: V3C99_000669
   Evidence: PMID 19498215

2471. Transport of Lithocholate, Intracellular (MAR10013)
   lithocholate [peroxisome] <=> lithocholate [cytosol]

2472. Transport of Deoxycholate (MAR10014)
   3alpha,12alpha-dihydroxy-5beta-cholanate [cytosol] + ATP [cytosol] + H2O [cytosol] => ADP [cytosol] + H+ [cytosol] + Pi [cytosol] + 3alpha,12alpha-dihydroxy-5beta-cholanate [extracellular]
   Genes: V3C99_006669 or V3C99_010198 or V3C99_017265